KEGG Phenylpropanoid Biosynthesis Pathway (gmx00940) showing the mapped DEGs from PI 561310 at 10-DPI
Dynamic transcriptomic responses to soybean cyst nematode infection in soybean genotypes with contrasting resistance profiles. Nour Nissan, et al. Front Plant Sci. 2025;16(NA). PMC12408572, F3

KEGG Phenylpropanoid Biosynthesis Pathway (gmx00940) showing the mapped DEGs from PI 561310 at 10-DPI. Pink boxes represent the presence of mapped upregulated genes, green boxes would represent the presence of mapped downregulated genes, and split-colored boxes represent the presence of both mapped upregulated and downregulated genes
